Reaction catalysed:
- 3,4,5-trihydroxybenzoate + H(+) = 1,2,3-trihydroxybenzene + CO2
Rhea reactions: 3,4,5-trihydroxybenzoate + H(+) = 1,2,3-trihydroxybenzene + CO2 (RHEA:12749)
Cofactors recorded on its proteins: prenylated FMN (1), Mn(2+) (1)

Swiss-Prot proteins (1 in 1 organisms):
- Lactiplantibacillus plantarum (strain ATCC BAA-793 / NCIMB 8826 / WCFS1) (Lactobacillus plantarum): lpdC (F9US27)

This is EC 4.1.1.59, gallate decarboxylase.
Other names: gallate carboxy-lyase; gallic acid decarboxylase
Class: Lyases (EC 4.-.-.-) > Carbon-carbon lyases (EC 4.1.-.-) > Carboxy-lyases (EC 4.1.1.-)
